Type: small molecule
Organism: Homo sapiens

Targets:
1. [this small molecule] up-regulates the activity of Translation release factor ERF1-ERF3 (complex) by binding. PMID 29735640

Regulator: peptide
Identifier: CHEBI:16670